Organism: Photobacterium profundum (strain SS9)

Member: 4-hydroxybenzoate octaprenyltransferase, gene ubiA (PBPRA0163), UniProt Q6LVS3, EC 2.5.1.39
  all-trans-octaprenyl diphosphate + 4-hydroxybenzoate = 4-hydroxy-3-(all-trans-octaprenyl)benzoate + diphosphate [RHEA:27782]
  Cofactors: Mg(2+)
  Location: Cell inner membrane; Multi-pass membrane protein
  Evidence for the pathway: by sequence model
Member: Probable chorismate pyruvate-lyase, gene ubiC (PBPRA0162), UniProt Q6LVS4, EC 4.1.3.40
  chorismate = 4-hydroxybenzoate + pyruvate [RHEA:16505]
  Location: Cytoplasm
  Evidence for the pathway: by sequence model
Member: 3-octaprenyl-4-hydroxybenzoate carboxy-lyase, gene ubiD (PBPRA3538), UniProt Q6LLL9, EC 4.1.1.-
  Cofactors: a divalent metal cation
  Location: Cell membrane; Peripheral membrane protein
  Function: Catalyzes the decarboxylation of 3-octaprenyl-4-hydroxy benzoate to 2-octaprenylphenol.
Member: Ubiquinone biosynthesis O-methyltransferase, gene ubiG (PBPRA2457), UniProt Q6LPD7, EC 2.1.1.222, 2.1.1.64
  a 3-demethylubiquinol + S-adenosyl-L-methionine = a ubiquinol + S-adenosyl-L-homocysteine + H(+) [RHEA:44380]
  a 3-(all-trans-polyprenyl)benzene-1,2-diol + S-adenosyl-L-methionine = a 2-methoxy-6-(all-trans-polyprenyl)phenol + S-adenosyl-L-homocysteine + H(+) [RHEA:31411]
  Function: O-methyltransferase that catalyzes the 2 O-methylation steps in the ubiquinone biosynthetic pathway.
  Evidence for the pathway: by sequence model
Regulator: Probable protein kinase UbiB, gene ubiB (PBPRA0118), UniProt Q6LVW8, EC 2.7.-.-
  Location: Cell inner membrane; Multi-pass membrane protein
  Function: Is probably a protein kinase regulator of UbiI activity which is involved in aerobic coenzyme Q (ubiquinone) biosynthesis.

Pathway: ubiquinone biosynthesis (cofactor biosynthesis) in Photobacterium profundum (strain SS9).
